(R)-pantothenate biosynthesis in Sodalis glossinidius (strain morsitans)

Class: Cofactor biosynthesis

Sub-pathway: (R)-pantoate from 3-methyl-2-oxobutanoate
Step 1 of 2: 3-methyl-2-oxobutanoate hydroxymethyltransferase, gene panB (SG0488), UniProt Q2NVR2, EC 2.1.2.11
  (6R)-5,10-methylene-5,6,7,8-tetrahydrofolate + 3-methyl-2-oxobutanoate + H2O = 2-dehydropantoate + (6S)-5,6,7,8-tetrahydrofolate [RHEA:11824]
  Cofactors: Mg(2+)
  Location: Cytoplasm
  Function: Catalyzes the reversible reaction in which hydroxymethyl group from 5,10-methylenetetrahydrofolate is transferred onto alpha-ketoisovalerate to form ketopantoate.
  Evidence for the pathway: by sequence model

Sub-pathway: beta-alanine from L-aspartate
Step 1 of 1: Aspartate 1-decarboxylase, gene panD (SG0486), UniProt Q2NVR4, EC 4.1.1.11
  L-aspartate + H(+) = beta-alanine + CO2 [RHEA:19497]
  Cofactors: pyruvate
  Location: Cytoplasm
  Function: Catalyzes the pyruvoyl-dependent decarboxylation of aspartate to produce beta-alanine.
  Evidence for the pathway: by sequence model

Sub-pathway: (R)-pantothenate from (R)-pantoate and beta-alanine
Step 1 of 1: Pantothenate synthetase, gene panC (SG0487), UniProt Q2NVR3, EC 6.3.2.1
  (R)-pantoate + beta-alanine + ATP = (R)-pantothenate + AMP + diphosphate + H(+) [RHEA:10912]
  Location: Cytoplasm
  Evidence for the pathway: by sequence model
